FOS (FBJ murine osteosarcoma viral oncogene homolog)
Signalling relations curated in SPIKE. Organism: Homo sapiens.

- Member of: FOS (family)
- Upstream: MIR222 inhibits (-) FOS. Luciferase activity assay [Ichimura 2010, PMID 20299489]
- Upstream: MIR221 inhibits (-) FOS. Luciferase activity assay [Ichimura 2010, PMID 20299489]
- Upstream: TCF activates (+) FOS by transcription regulation [Buchwalter 2004, PMID 14693367]
- Upstream: RPS6KA4 regulates (effect not stated) FOS by phosphorylation [Pierrat 1998, PMID 9792677]
- Upstream: ELAVL1 activates (+) FOS by mrna stability [Gorospe 2003, PMID 12963828] [Zhao 2008, PMID 18519672]
- Upstream: MAPK14 activates (+) FOS by phosphorylation [Roduit 2008, PMID 18253836]
- Upstream: APEX1 activates (+) FOS by physical interaction [Vascotto 2009, PMID 19180539]
- Upstream: FOXM1 regulates (effect not stated) FOS by transcription regulation [Wierstra 2006, PMID 16965535]
- Upstream: FOXL2 activates (+) FOS by transcription regulation [Batista 2007, PMID 17360647]
- Upstream: COPS5 activates (+) FOS by transcription regulation [Vascotto 2009, PMID 19180539]
- Upstream: ERK activates (+) FOS [Liu 2002, PMID 11875099] [Cesnjaj 1994, PMID 7518388]
- Downstream: FOS activates (+) the regulation of GBGT1 by NFAT5 by transcription regulation, acting on NFAT5 [Irarrazabal 2008, PMID 18056707]
- Downstream: FOS activates (+) CGA by transcription regulation [Xie 2005, PMID 15961508]
- Interacts with: CSNK2A2 (IP) [PMID 16189514]; ETS1 (IP) [PMID 16189514]; RARG [PMID 2176152]; RARA [PMID 2176152]; RARB [PMID 2176152]; RB1 (IP) [PMID 16189514]; RELA (IP) [PMID 16189514]; PML (IP) [PMID 16189514]; JUND [PMID 12193410]; JUNB (IP) [PMID 16189514, 16511568, 18048365]; JUN [PMID 8397339, 8617242]; TSC22D3 (IP) [PMID 16189514]; SMAD3 [PMID 9732876]; BATF (IP) [PMID 16189514]; XBP1 (IP) [PMID 16189514]; EDF1 (Y2H) [PMID 17145710]; KDM2A (Y2H) [PMID 20936779]; MITF (IP) [PMID 16189514]; CEBPG (IP) [PMID 16189514]; STAT3 [PMID 11356008]; ATF2 [PMID 1827203, 1828107]; SMARCD1 (IP) [PMID 16189514]; HNF1A [PMID 11134330]; TBP (IP) [PMID 16713569]; TAF1 (IP) [PMID 16713569]
- Interacts with: ATF4 (IP) [PMID 16189514]; DDIT3 (IP) [PMID 16189514]; GTF2F2 (IP) [PMID 16189514]; FOSL2 (IP) [PMID 16189514]